Dihydromonacolin L monooxygenase LovA (gene LOVA, UniProt Q9Y7C8, HMDBP13615); also called Dihydromonacolin L hydroxylase, Lovastatin biosynthesis cluster protein A, Monacolin L hydroxylase

Organism: Aspergillus terreus
EC: 1.14.14.124, 1.14.14.125
Specific function: Dihydromonacolin L monooxygenase; part of the gene cluster that mediates the biosynthesis of lovastatin (also known as mevinolin, mevacor or monacolin K), a hypolipidemic inhibitor of (3S)-hydroxymethylglutaryl-coenzyme A (HMG-CoA) reductase (HMGR) (PubMed:10334994, PubMed:12929390, PubMed:21495633). The first step in the biosynthesis of lovastatin is the production of dihydromonacolin L acid by the lovastatin nonaketide synthase lovB and the trans-acting enoyl reductase lovC via condensation of one acetyl-CoA unit and 8 malonyl-CoA units (PubMed:10334994, PubMed:10381407, PubMed:19900898, PubMed:22733743). Dihydromonacolin L acid is released from lovB by the thioesterase lovG (PubMed:23653178). Next, dihydromonacolin L acid is oxidized by the dihydromonacolin L monooxygenase lovA twice to form monacolin J acid (PubMed:12929390, PubMed:21495633). The 2-methylbutyrate moiety of lovastatin is synthesized by the lovastatin diketide synthase lovF via condensation of one acetyl-CoA unit and one malonyl-CoA unit (PubMed:19530726, PubMed:21069965). Finally, the covalent attachment of this moiety to monacolin J acid is catalyzed by the transesterase lovD to yield lovastatin (PubMed:10334994, PubMed:17113998, PubMed:18988191, PubMed:19875080, PubMed:24727900). LovD has broad substrate specificity and can also convert monacolin J to simvastatin using alpha-dimethylbutanoyl-S-methyl-3-mercaptopropionate (DMB-S-MMP) as the thioester acyl donor, and can also catalyze the reverse reaction and function as hydrolase in vitro (PubMed:19875080). LovD has much higher activity with LovF-bound 2-methylbutanoate than with free diketide substrates (PubMed:21069965).
Domains: p450 (PF00067)

Associated metabolites:
HMG-CoA

Pathways:
lovastatin biosynthesis

Gene Ontology:
Biological process: polyketide biosynthetic process
Cellular component: integral to membrane; endoplasmic reticulum membrane
Molecular function: iron ion binding; oxidoreductase activity, acting on paired donors, with incorporation or reduction of molecular oxygen; monooxygenase activity; heme binding

References:
PMID 10334994, PMID 6933445, PMID 10381407, PMID 12929390, PMID 17113998, PMID 18988191, PMID 19875080, PMID 19530726, PMID 19900898, PMID 21069965, PMID 21495633, PMID 23653178, PMID 29236027, PMID 29932104, PMID 22733743, PMID 24727900